Erythropoietic regulation by an iron-aconitase-isocitrate pathway
Iron control of erythroid development by a novel aconitase-associated regulatory pathway. Grant C. Bullock, et al. Blood. 2010 Jul 8;116(1):97-108. PMC2904585, F7

Model for erythropoietic regulation by an iron-aconitase-isocitrate pathway. In the absence of iron restriction (A; > 15% Transferrin Saturation) aconitase enzymes possess intact iron-sulfur clusters and function mainly in the conversion of citrate to isocitrate by the Metabolic Flux Pathway. In the presence of iron restriction (B; 15% Transferrin Saturation), destabilization of the aconitase iron-sulfur clusters induces assembly of a repressive signalosome which may act in part through PKC hyperactivation. In addition, diminished metabolic flux may compromise heme production and lead to shunting of citrate by activated ATP-citrate-lyase (P-ACL) to oxaloacetate (OAA) and acetyl-CoA. Isocitrate rescue (C; 15% Transferrin Saturation with Exogenous Isocitrate) may prevent assembly of a repressive signalosome by stabilization of aconitase iron-sulfur clusters and by binding to isocitrate dehydrogenase (IDH) enzymes. In addition, exogenous D- but not L-isocitrate may support heme biosynthesis. However, exogenous isocitrate does not prevent shunting of citrate by activated ATP-citrate-lyase.

Automatic matches of the figure's words to Homo sapiens gene names (unchecked): PRKCZ, PRKCQ, PRKCH, PRKCE, PRKCA, PRKCI, PRKCD, ACLY, PRKCB, FES, EPOR, PRKCG, PRKD3
